The Uncharacterized Prokaryotic Membrane Protein-2 (UPMP2) Family (TC 9.B.396)

Transporter Classification Database family. Class 9: Incompletely Characterized Transport Systems; subclass 9.B: Putative transport proteins. 6 transport systems.

9.B.396.1.1  Uncharacterized protein of 235 aas and 6 TMSs in a 1 + 2 + 2 + 1 TMS arrangement.
  Example: UP of Ornithinimicrobium cerasi
  Protein: WP_122263515.1 - hypothetical protein - Ornithinimicrobium cerasi - 6 TMS

9.B.396.1.2  Uncharacterized protein of 740 aas and 13 TMSs in a 6 + 7 TMS arrangement. The last domain includes 6 TMSs that are homologous to the repeat unit in MFS porters. However, the first 6 TMSs are characteristic of family 9.B.396.
  Example: UP of Anaerolineaceae bacterium (marine metagenome)
  Protein: MAU12883 - MAU12883.1 hypothetical protein CL607_23890 - Anaerolineaceae bacterium - 13 TMS

9.B.396.1.3  Uncharacterized protein of 224 aas and 6 TMSs
  Example: UP of Candidatus Moranbacteria bacterium (groundwater metagenome)
  Protein: KKT89759 - KKT89759.1 hypothetical protein UW87_C0003G0002 - Candidatus Moranbacteria bacterium GW2011_GWC2_45_10 - 5 TMS

9.B.396.1.4  Uncharacterized protein of 439 aas and 11 TMSs, possibly in a 5 + 1 + 5 TMS arrangement.
  Example: UP of Pontibacter russatus
  Protein: WP_161888747.1 - hypothetical protein - Pontibacter russatus - 11 TMS

9.B.396.1.5  VCBS repeat-containing protein of 983 aas and 7 N-terminal TMSs
  Example: VCBS protein of Planctomycetaceae bacterium
  Protein: WP_155796766.1 - VCBS repeat-containing protein - Planctomycetaceae bacterium - 7 TMS

9.B.396.1.6  Uncharacterized protein of 241 aas and 6 TMSs
  Example: UP of Roseomonas rhizosphaerae
  Protein: WP_099094784.1 - hypothetical protein - Roseomonas rhizosphaerae - 6 TMS